# polyporic acid synthase
KEGG ortholog K28353
Symbol: corA, hapA1_2, ppaA1
EC: 6.4.1.11

Reactions catalysed
* 2 ATP + 2 Phenylpyruvate <=> 2 AMP + 2 Diphosphate + Polyporic acid (R13509)
* ATP + Phenylpyruvate + Peptidyl-carrier protein <=> AMP + Diphosphate + 3-Pheny-2-oxopropanoyl-[pcp] (R13510)
* ATP + Phenylpyruvate + 3-Pheny-2-oxopropanoyl-[pcp] <=> AMP + Diphosphate + Polyporic acid + Peptidyl-carrier protein (R13511)

Pathways
* Phenylalanine metabolism (map00360)

Functional classification
* Enzymes > 6. Ligases > 6.4  Forming carbon-carbon bonds > 6.4.1  Ligases that form carbon-carbon bonds (only sub-subclass identified to date) > 6.4.1.11  polyporic acid synthase

Cross-references
* COG: COG0318 COG3319

References
* Lawrinowitz S et al. Blue Light-Dependent Pre-mRNA Splicing Controls Pigment Biosynthesis in the Mushroom Terana caerulea. Microbiol Spectr 10:e0106522 (2022) doi:10.1128/spectrum.01065-22
* Seibold PS et al. Bifurcate evolution of quinone synthetases in basidiomycetes. Fungal Biol Biotechnol 10:14 (2023) doi:10.1186/s40694-023-00162-1
